ModelSEED biochemistry: EC 3.4.99

1 reactions.

unnamed reaction (rxn40682): H2O + N6-Pup-gamma-L-glutamyl-protein-L-lysine <=> alpha-Aminoadipate carrier protein LysW + Protein-L-lysine. EC 3.4.99.M1; MetaCyc RXN-16708